Possible Homo sapiens genes, matched automatically to the figure's text: ADH1A, CTNNBL1, ADH1B, LIPI, IVD, GPI, ACO2, ADH1C, ADH6, AMY2A, ADHFE1, ADH5, CCR4, ADH4, APEX1, ADH7

Caption: Inset: Network generated by pathway studio software showing interaction between metabolism related components. Manual integrated network showing interaction and interconnections between metabolism related components (violet box, black bordered red star). MEE58(S-adenosyl-L-homocysteine hydrolase), CYT1(Cytokinesis defective 1), GLT1(Glucose transporter 1), MTO3 (Methionine over-accumulator 3), APR3(APS reductase 3), C4H(Cinnamate 4-hydroxylase), LOX1(Lipoxygenase 1), PCK1(Phosphoenolpyruvate carboxykinase), CWINV1(Cell wall invertase 1), ADH1(Alcohol dehydrogenase), ACO1(ACC oxidase 1), MLS (Malate synthase), ASN1(Glutamine-dependent asparagine synthase 1), RNR1(Ribonucleotide reductase 1), HOT5 (Sensitive to hot temperatures 5), SHM1(Serine hydroxymethyltransferase 1), FDH (Formate dehydrogenase), P5CS1(Delta1-pyrroline-5-carboxylate synthase 1), LIP1(Lipase 1), SDH1(Succinate dehydrogenase), RHM1(Rhamnose biosynthesis 1), AMY1 (Alpha-amylase-like), SBE2.2 (Starch branching enzyme 2.2), MTLPD2 (Lipoamide dehydrogenase 2), MIPS2 (Myo-inositol-1-phosphate synthase 2), IPP2 (Isopentenyl pyrophosphate:dimethylallyl pyrophosphate isomerase 2), GDH3 (glutamate dehydrogenase 3),TIM (Glyceraldehyde dehydrogenase phosphate), IVD (Isovaleryl-coa-dehydrogenase), PMDH1 (Peroxisomal nad-malate dehydrogenase 1), ADSS (Adenylosuccinate synthase), GR (Glutathione reductase), SUS4 (Sucrose synthase 4).
Paper: Transcriptomic dissection reveals wide spread differential expression in chickpea during early time points of Fusarium oxysporum f. sp. ciceri Race 1 attack. Sumanti Gupta, et al. PLoS One. 2017;12(5):e0178164. PMC5460890, F9
Pathway figure: Transcriptomic dissection reveals wide spread differential expression in chickpea during early time points of Fusarium oxysporum f. sp. ciceri Race 1 attack
